Pathway figure: Inflammatory players implicated in lipopolysaccharide- (LPS-) induced M1 polarization of N9 microglial cells and of exosome upregulated microRNAs
Paper: Exploring New Inflammatory Biomarkers and Pathways during LPS-Induced M1 Polarization. Carolina Cunha, et al. Mediators Inflamm. 2016;2016:6986175. PMC5209629, F8
Text mining of the figure suggests these Homo sapiens genes: TLR4, TLR2, HMGB1, NLRP3, CASP1, IL1B, ARG1, CX3CR1

Caption: Schematic representation of inflammatory players implicated in lipopolysaccharide- (LPS-) induced M1 polarization of N9 microglial cells and of exosome upregulated microRNAs. (A) We first studied functions and pathways commonly described for microglia classical activation. We observed that LPS causes a moderate degree of apoptosis in the N9 cells and a switch from the ramified to an amoeboid cell shape. LPS-stimulated cells lose the ability to migrate towards ATP but show increased phagocytic ability, as revealed by the elevated number of latex beads ingested. LPS also triggers microglia proliferation as indicated by the increased number of Cd11b positive cells and Ki-67 stained nuclei. Inflammatory events are mediated through the signaling pathway involving the toll-like receptor 4 (TLR4)/TLR2 and nuclear factor kappa B (NF-κB) in LPS-treated N9 microglia and implicate the upregulation of microRNA-155 (miR-155) and miR-146a as well as the release of nitric oxide (NO) and matrix metalloproteinase-9 (MMP-9) to the extracellular milieu. (B) Our study provided new evidence that N9 cells treated with LPS have increased expression of inflammasome complex comprehending the upregulation of interleukin- (IL-) 1beta, IL-18, and NOD-like receptor family pyrin domain containing 3 (Nlrp3), together with enhanced caspase-1 activation. Increased expression of Nos2 and major histocompatibility complex class II (Mhc-II) (markers of M1 polarization or classically activated microglia), in conjunction with decreased expression of arginase 1 (Arg1), found in inflammatory zone 1 (Fizz1), miR-124 (markers of M2 polarization or alternatively activated microglia), and reduced CX3C chemokine receptor 1 (CX3CR1) expression corroborate the acquisition of a prevalent M1 phenotype in microglial cells exposed to LPS. (C) Finally, we described for the first time that increased MFG-E8 expression and release are induced in M1 polarized microglia and that miRs expression profile is recapitulated in cell-derived exosomes, further supporting M1 polarization in LPS-treated N9 cells and dissemination of inflammatory mediators by extracellular vesicles.
